MNXR137846: (25S)-3alpha,7alpha-dihydroxy-5beta-cholestanoyl-CoA:acceptor 24,25-oxidoreductase

Reaction: AH2 + (24E)-3alpha,7alpha-dihydroxy-5beta-cholest-24-en-26-oyl-CoA = A + (25S)-3alpha,7alpha-Dihydroxy-5beta-cholestanoyl-CoA
Not balanced or not checked.
Compounds:
- AH2 (MNXM1102421; seedM:cpd11610)
- (24E)-3alpha,7alpha-dihydroxy-5beta-cholest-24-en-26-oyl-CoA (MNXM1104117; chebi:87700), C48H74N7O19P3S, charge -4, SMILES C/C(=C\CC[C@@H](C)[C@H]1CC[C@H]2[C@@H]3[C@H](O)C[C@@H]4C[C@H](O)CC[C@]4(C)[C@H]3CC[C@]12C)C(=O)SCCNC(=O)CCNC(=O)[C@H](O)C(C)(C)COP(=O)([O-])OP(=O)([O-])OC[C@H]1O[C@@H](N2C=NC3=C2N=CN=C3N)[C@H](O)[C@@H]1OP(=O)([O-])[O-]
- A (MNXM35; chebi:13193), H4*, charge 0, SMILES [H][*]([H])([H])[H]
- (25S)-3alpha,7alpha-Dihydroxy-5beta-cholestanoyl-CoA (MNXM737886; keggC:C17346), C48H80N7O19P3S, charge 0, SMILES C[C@H](CCC[C@H](C)C(=O)SCCNC(=O)CCNC(=O)[C@H](O)C(C)(C)COP(=O)(O)OP(=O)(O)OC[C@H]1O[C@@H](N2C=NC3=C2N=CN=C3N)[C@H](O)[C@@H]1OP(=O)(O)O)[C@H]1CC[C@H]2[C@@H]3[C@H](O)C[C@@H]4C[C@H](O)CC[C@]4(C)[C@H]3CC[C@]12C
EC numbers: 1.17.99.3 (3alpha,7alpha,12alpha-trihydroxy-5beta-cholestanoyl-CoA 24-hydroxylase)

The same reaction in each source database:
- ModelSEED rxn14015 ((25S)-3alpha,7alpha-dihydroxy-5beta-cholestanoyl-CoA:acceptor 24,25-oxidoreductase; (25S)-3alpha,7alpha-dihydroxy-5beta-cholestanoyl-CoA:acceptor24,25-oxidoreductase; R08740): A + (25S)-3alpha,7alpha-Dihydroxy-5beta-cholestanoyl-CoA = 3alpha,7alpha-Dihydroxy-5beta-cholest-24-enoyl-CoA + AH2
